MNXR163439: 4'-O-desmethyl-3-O-acetylpapaveroxine acetatehydrolase

Reaction: 3-O-acetyl-4'-O-demethylpapaveroxine (MNXM114541) + H2O (WATER) = H(+) (MNXM1) + acetate (MNXM26) + 4'-O-Desmethylpapaveroxine (MNXM814661)
Mass and charge balanced.
EC numbers: 3.1.1.105 (3-O-acetylpapaveroxine carboxylesterase)

The same reaction in each source database:
- KEGG R11694 (4'-O-desmethyl-3-O-acetylpapaveroxine acetatehydrolase): 4'-O-Desmethyl-3-O-acetylpapaveroxine + H2O <=> 4'-O-Desmethylpapaveroxine + Acetate
